# [Leu31,Pro34]PYY (pig)
Type: peptide

Targets:
- Y1 receptor [Npy1r] (agonist, full agonist; pIC50 7.4; rat; PMID 10694200)
- Y4 receptor [Npy4r] (agonist, full agonist; pIC50 8.0; rat; PMID 10694200)